Reaction: 5beta-cholestane-3alpha,7alpha,12alpha,27,27-pentaol = 3alpha,7alpha,12alpha-trihydroxy-5beta-cholestan-27-al + H2O
Mass and charge balanced.
Compounds:
- 5beta-cholestane-3alpha,7alpha,12alpha,27,27-pentaol (MNXM163692; biggM:CE4874), C27H48O5, charge 0, SMILES CC(CCCC(C)[C@H]1CCC2C3C(O)CC4CC(O)CC[C@]4(C)C3CC(O)[C@@]21C)C(O)O
- 3alpha,7alpha,12alpha-trihydroxy-5beta-cholestan-27-al (MNXM867; biggM:CE4872), C27H46O4, charge 0, SMILES CC(C=O)CCC[C@@H](C)[C@H]1CCC2C3C(C[C@@H](O)[C@@]21C)C1(C)CC[C@H](O)CC1C[C@@H]3O
- H2O (WATER; mnx:WATER), H2O, charge 0, SMILES [H]O[H]

The same reaction in each source database:
- BiGG: 5beta-cholestane-3alpha,7alpha,12alpha,27,27-pentaol = H2O H2O + 3alpha,7alpha,12alpha-trihydroxy-5beta-cholestan-27-al
- BiGG: H2O H2O + 3alpha,7alpha,12alpha-trihydroxy-5beta-cholestan-27-al = 5beta-cholestane-3alpha,7alpha,12alpha,27,27-pentaol

Names: Cholestanetriol 26-Monooxygenase; RE3252

Source identifiers: BiGG HMR_1807, BiGG RE3252C
MetaNetX MNXR103852
